Caption: Proposed mechanism underlying disrupted brain insulin signaling in Alzheimer's disease (AD). (a) Oligomers of amyloid‐β peptide (AβOs) stimulate tumor necrosis factor (TNF)‐α signaling, which activates the Jun N‐terminal kinase (JNK) pathway and, possibly, ribonucleic acid‐dependent protein kinase (PKR) and IκB kinase (IKK) pathways. Activation of these stress‐sensitive kinases results in serine phosphorylation of insulin receptor substrate‐1 (IRS‐1) and blocks downstream insulin signaling. (b) Stimulation of insulin and glucagon‐like peptide 1 receptors (GLP1R) blocks AβOs‐induced defects in insulin signaling. In both panels, red arrows indicate inhibitory pathways and green arrows indicate stimulatory pathways of insulin signaling. Reproduced from Bomfim et al. with permission from the American Society for Clinical Investigation. AKT, protein kinase B (AKT/PKB); Ex‐4, exendin‐4; I, insulin; IR, insulin receptor; P, phosphate; PI3K, phosphoinositide 3‐kinase; pSER, serine phosphate; pTyr465, tyrosine465 phosphate; TNFR, TNF receptors.
Paper: New therapeutic strategy for Alzheimer's disease using antidiabetes agents. Koichi Yokono. J Diabetes Investig. 2013 Mar 18;4(2):152-153. PMC4019268, Figure 1
Pathway figure: Proposed mechanism underlying disrupted brain insulin signaling in Alzheimer's disease (AD)
